A pathway curated in 89 organisms.

Members:
- Adenylate kinase 2 (EC 2.7.4.3), 1 protein: AMP + ATP = 2 ADP
- Adenylate kinase 1 (EC 2.7.4.3), 1 protein: AMP + ATP = 2 ADP
- Nucleoside diphosphate kinase (EC 2.7.4.6), 1 protein: a 2'-deoxyribonucleoside 5'-diphosphate + ATP = a 2'-deoxyribonucleoside 5'-triphosphate + ADP; a ribonucleoside 5'-diphosphate + ATP = a ribonucleoside 5'-triphosphate + ADP; GDP + ATP = GTP + ADP
Regulators:
- HTH-type transcriptional repressor PurR, 88 proteins

Pathway: purine nucleotide biosynthesis (purine metabolism).
